# Inpp5a, inositol polyphosphate-5-phosphatase A (Rattus norvegicus)

Lipid-related gene in the LIPID MAPS Proteome Database (LMP013525). Gene ID 365382. UniProt D3ZZX1.

Alternate names: type I inositol 1,4,5-trisphosphate 5-phosphatase; type I inositol-1,4,5-trisphosphate 5-phosphatase;
Map Location: 1q41
KEGG pathways: Inositol phosphate metabolism; Inositol phosphate metabolism, Ins(1,3,4,5)P4 => Ins(1,3,4)P3 => myo-inositol; Metabolic pathways; Phosphatidylinositol signaling system
Reactome pathways: Inositol phosphate metabolism; Metabolism; Synthesis of IP2, IP, and Ins in the cytosol
GO process: phosphatidylinositol dephosphorylation (IEA)
GO component: extracellular vesicular exosome (IEA)
Domains: Endonuclease/exonuclease/phosphatase; Inositol polyphosphate-related phosphatase